EC 2.3.1.146: pinosylvin synthase

Other names: stilbene synthase
Class: Transferases (EC 2.-.-.-) > Acyltransferases (EC 2.3.-.-) > Transferring groups other than amino-acyl groups (EC 2.3.1.-)
Reaction catalysed:
- (E)-cinnamoyl-CoA + 3 malonyl-CoA + 3 H(+) = (E)-pinosylvin + 4 CO2 + 4 CoA
Rhea reactions: (E)-cinnamoyl-CoA + 3 malonyl-CoA + 3 H(+) = (E)-pinosylvin + 4 CO2 + 4 CoA (RHEA:12552)
Comments:
- Not identical with EC 2.3.1.74 or EC 2.3.1.95.
Pathways recorded on its proteins:
- Phytoalexin biosynthesis; pinosylvin biosynthesis (2)
- Phytoalexin biosynthesis; hydropinosylvin biosynthesis (1)

Swiss-Prot proteins (3 in 2 organisms):
- Pinus strobus (Eastern white pine): STS1 (P48407), STS2 (P48408)
- Pinus sylvestris (Scotch pine): Q02323
